EC 3.2.1.1: alpha-amylase (BRENDA) (part 23 of 48)

kcat/KM:
- kcat/Km is 311 s-1*mg-1*ml, using soluble potato starch as substrate, at pH 7.0 and 30°C; Anabaena sp. [Reyes-Sosa 2010]
- 0.286 mM-1 s-1 for soluble starch (in 50 mM sodium phosphate buffer (pH 6.5) at 75°C); Thermotoga neapolitana [Park 2010]
- 1019.6 mM-1 s-1 for starch (pH 7.0, 50°C); Corallococcus sp. EGB [Zhou 2018]
- 13.9 mM-1 s-1 for 4-nitrophenyl alpha-D-maltohexaoside (in 50 mM sodium phosphate buffer (pH 6.5) at 75°C); Thermotoga neapolitana [Park 2010]
- 15.4 mM-1 s-1 for amylopectin (45°C, pH 5.0); Ruminococcus bromii [Jung 2019]
- 150.17 mM-1 s-1 for maltose (pH 6.5, 40°C, recombinant enzyme); Paenibacillus sp. SSG-1 [Xu 2018]
- 164 mM-1 s-1 for amylose (45°C, pH 5.0); Ruminococcus bromii [Jung 2019]
- 167.5 mM-1 s-1 for maltopentaose (in 50 mM sodium phosphate buffer (pH 6.5) at 75°C); Thermotoga neapolitana [Park 2010]
- 19.3 mM-1 s-1 for pullulan (45°C, pH 5.0); Ruminococcus bromii [Jung 2019]
- 2.83 mM-1 s-1 for amylose (pH 6.5, 40°C, recombinant enzyme); Paenibacillus sp. SSG-1 [Xu 2018]
- 220 mM-1 s-1 for amylopectin (pH 7.0, 50°C); Corallococcus sp. EGB [Zhou 2018]
- 236.38 mM-1 s-1 for maltotriose (pH 6.5, 40°C, recombinant enzyme); Paenibacillus sp. SSG-1 [Xu 2018]
- 2800 mM-1 s-1 for 4-nitrophenyl alpha-D-maltoheptaoside-4,6-O-ethylidene (pH not specified in the publication, 25°C); Drosophila melanogaster [Cipolla 2012]
- 295.32 mM-1 s-1 for maltopentaose (pH 6.5, 40°C, recombinant enzyme); Paenibacillus sp. SSG-1 [Xu 2018]
- 3000 mM-1 s-1 for 4-nitrophenyl alpha-D-maltoheptaoside-4,6-O-ethylidene (pH not specified in the publication, 25°C); Pseudoalteromonas haloplanktis [Cipolla 2012]
- 405.03 mM-1 s-1 for maltoheptaose (pH 6.5, 40°C, recombinant enzyme); Paenibacillus sp. SSG-1 [Xu 2018]
- 4500 mM-1 s-1 for 4-nitrophenyl alpha-D-maltoheptaoside-4,6-O-ethylidene (pH not specified in the publication, 25°C); Sus scrofa [Cipolla 2012]
- 5.41 mM-1 s-1 for soluble starch (pH 6.5, 40°C, recombinant enzyme); Paenibacillus sp. SSG-1 [Xu 2018]
- 600 mM-1 s-1 for 4-nitrophenyl alpha-D-maltoheptaoside-4,6-O-ethylidene (pH not specified in the publication, 25°C); Thermobifida fusca [Cipolla 2012]
- 642.1 mM-1 s-1 for maltotriose (in 50 mM sodium phosphate buffer (pH 6.5) at 75°C); Thermotoga neapolitana [Park 2010]
- 65.8 mM-1 s-1 for starch (45°C, pH 5.0); Ruminococcus bromii [Jung 2019]
- 7.5 mM-1 s-1 for maltoheptaose (in 50 mM sodium phosphate buffer (pH 6.5) at 75°C); Thermotoga neapolitana [Park 2010]

Specific activity:
- 0.07 mg of starch/min*mg; Haloarcula sp. [Fukushima 2005]
- 1000 U/mg for the wild-type enzyme and the mutants W177V, Y178V, and F179V; Thermotoga maritima MSB8 [Damian-Almazo 2008]
- 18.7 U/mg, purified Amy II; Eisenia fetida [Ueda 2008]
- 210 mg starch/min; Lacticaseibacillus manihotivorans [Aguilar 2000]
- 25000 U/mg, pH 7.0, 27°C; Sorghum bicolor [Sai Kumar 2009]
- 28 U/ml, pH 8.0, 100°C; Geobacillus thermoleovorans [Rao 2009]
- 4200 units/mg, one unit is defined as the amount of alpha-amylase that gives an increase of 0.001 in A620/ml for 15 min in a total volume of 5 ml; Bacillus sp. (in: Bacteria) [Tull 2001]
- 450 U/mg. One saccharogenic alpha-amylase unit is defined as the amount of enzyme required for the liberation of 0.001 mM of reducing sugars as maltose per milliliter per minute; Geobacillus thermoleovorans [Uma Maheswar Rao 2007]
- 6.05 U/mg, purifed Amy II; Eisenia fetida [Ueda 2008]
- 607 U/mg. One unit of alpha-amylase activity is defined as the amount of enzyme which causes 1% blue value reduction of 1% potato starch solution at 40°C for one minute; Bacillus sp. (in: Bacteria) [Liu 2007]
- 8.3 U/mg purified enzyme, pH 5.0, 95°C; Thermococcus sp. [Wang 2008]
- 842.9 units, one unit is defined as the amount of alpha-amylase necessary to hydrolyze 0.1 mg starch per min; Saitozyma flava [Wanderley 2004]
- AMY1 with various substrates: 25.74 U/mg with insoluble blue starch, 132.64 U/mg with corn starch, 189.31 U/mg with potato starch, 153.28 U/mg with soluble starch (Showa Chemical Co.), and 296.6 U/mg with soluble starch (Sigma-Aldrich). AMY2 with various substrates: 17.64 U/mg with insoluble blue starch, 131.71 U/mg with corn starch, 222.34 U/mg with potato starch, 272.68 U/mg with soluble starch (Showa Chemical Co.), and 210.24 U/mg with soluble starch (Sigma-Aldrich); Hordeum vulgare [Yuk 2008]
- F256W mutant, 900 units, 1 unit is definded as the amount of alpha-amylase able to decrease 1% of absorbance at 620 nm in 1 min; Homo sapiens [Ramasubbu 2004]
- activities with soluble starch of wild-type native enzyme, and recombinant wild-type enzyme from different expressing Escherichia coli strains, overview; Bacillus amyloliquefaciens [Demirkan 2005]
- activity of recombinant AMY1-SBD fusion enzyme towards different starch substrates; Hordeum vulgare [Juge 2006]
- adsorption to and hydrolysis of raw starch from corn and potato, overview; Bacillus subtilis, Bacillus cereus, Bacillus licheniformis [Mitsuiki 2005]
- alpha-amylase activity of crude enzyme is 2.87 U/ml after 5 days of incubation in medium containing raw sago starch; Aspergillus flavus [Karim 2018]
- amylase activity in culture supernatant of Escherichia coli cells from non-optimized conditions is 51.2 U/ml, from optimized conditions 409.5 U/ml; Bacillus licheniformis [Roy 2015]
- assay; Homo sapiens [Foo 1984]
- assay described, enzyme activity measured in homogenates of 10 to 15 male and female flies before and after sucrose meals, monitoring by spectroscopy, values of relative activity shown; Phlebotomus papatasi [Jacobson 2007]
- assay method: measurement of the iodine-starch-complex; Cavia porcellus, Mus musculus, Homo sapiens, Rattus norvegicus [Street 1974, Hillmann 1974]
- assay method: measurement with coloured unsoluble substrates; Homo sapiens [Wahlefeld 1974]
- assay: UV-method with maltoheptaose; Homo sapiens [Rauscher 1984a]
- assay: UV-method with maltotetraose; Homo sapiens [Pierre 1984]
- assay: measurement of reducing groups; Homo sapiens [Rick 1974]
- colorimetric method; Homo sapiens [Rauscher 1984b]
- decreased from 1000 to 845 U/mg for AmyUS100DELTAIG to the mutant M197A, assay at 80°C and pH 5.6; Geobacillus stearothermophilus [Khemakhem 2009]
- determination of isoenzymes by measurment of the iodine-starch-complex after electroporetic separation.; Homo sapiens [Hobbs 1974]
- determination with coloured insoluble substrates; Homo sapiens [Wahlefeld 1984]
- enzyme activity in cultures grown on wheat bran with coconut oil cake; Aspergillus oryzae [Ramachandran 2004]
- enzyme activity in solid fermentation cultures grown on spent-brewing grains; Aspergillus oryzae [Patel 2005]
- highest production activity of 1874.8 U/ml obtained at 24 h of incubation; Anoxybacillus sp. AH1 [Acer 2016]
- kinetic properties determined by amount of reducing sugars, assayed according to the dinitrosalicylic acid method; Bacillus subtilis [Cho 2007]
- measurement of alpha-amylase activity in serum and urine by determination of the products maltose and glucose; Homo sapiens [Rauscher 1974]
- microplate-reader based kinetic assay; Sus scrofa [Funke 2005]
- one enzyme unit is defined as the amount of enzyme that hydrolyses 1 mg of starch in 1 min; Haloterrigena turkmenica [Santorelli 2016]
- one unit of enzyme activity is defined as the quantity of enzyme that causes a 0.01% reduction of absorbance at 690 nm of starch-iodine solution at 20°C in one min per ml; Microbacterium foliorum [Roohi 2018]
- purified isozyme AoA1 and isozyme AoA2; Acanthoscelides obtectus [Franco 2005]
- substrate insoluble Blue Starch, pH 6.8, 37°C, wild-type: 2800 U/mg, mutants Y105A/Y380A: 2300 U/ml, Y105A/Y380M: 1800 U/ml, H395A: 2300 U/ml, Y380A/H395A: 3200 U/ml, Y380A: 1400 U/ml, Y380M: 2000 U/ml, and Y105A: 4000 U/ml. Units defined as 1 Unit gives DELTA optical density at 620 nm: 1. Y105A/Y380A and Y105A/Y380M mutant lose 18-36% activity relative to wild-type. 29-50% decrease in acitivity of the single mutants Y380M and Y380A.; Hordeum vulgare [Nielsen 2008]
- the recombinant enzyme shows a specific activity of 21.3 units/mg in the extract supernatant and of 35.8 units/mg after 1.7fold purification, one unit is defined as the amount of enzyme required to liquefy 1 g soluble starch completely for 1 h at 60°C and pH 6.0; Bacillus subtilis [Liu 2010a]
- the specific activity of the mutant HSAmy-ar decreases by 87% (a 10fold reduction) compared to the wild-type HSAmy, indicating that the absence of saccharide-binding ability at the secondary binding sites in HSAmy-ar has resulted in a significant reduction in enzyme activity. The activity is also affected by about 2fold when the aromatic residue at position 203 is mutated. Among the single or douible mutants studied, W203A exhibit the least activity against starch hydrolsis. The mutation at position W284 do not alter the specific activity to any significant extent. Double mutations at the residues W316 and E388 also do not affect activity; Homo sapiens [Ragunath 2008]
- value is 0.48 U/g-wet-cell, strain NBRC1440SS; Streptococcus equinus [Yamada 2009]
- value is 0.93 U/g-wet-cell, strain MT8-1SS; Streptococcus equinus [Yamada 2009]
- value is 1.86 U/g-wet-cell, strain MN8140SS; Streptococcus equinus [Yamada 2009]
- values about 5.8 U/ml for different transformants; Schwanniomyces occidentalis [Kim 2010]
- wild-type, 66400 units, 1 unit is definded as the amount of alpha-amylase able to decrease 1% of absorbance at 620 nm in 1 min; Homo sapiens [Ramasubbu 2004]
- 0.000575 µmol/min/mg (crude extract, at 30°C in 10 mM MOPS buffer (pH 7.0) with 5 mM CaCl2, using 4-nitrophenyl maltoheptaoside as substrate); Anabaena sp. [Reyes-Sosa 2010]
- 0.0063 µmol/min/mg (using amylopectin as substrate, in 50 mM sodium phosphate buffer (pH 6.5) at 75°C); Thermotoga neapolitana [Park 2010]
- 0.0109 µmol/min/mg (using amylose as substrate, in 50 mM sodium phosphate buffer (pH 6.5) at 75°C); Thermotoga neapolitana [Park 2010]
- 0.0145 µmol/min/mg (crude extract, at 80°C); Geobacillus sp. [Dheeran 2010]
- 0.0188 µmol/min/mg (using soluble starch as substrate, in 50 mM sodium phosphate buffer (pH 6.5) at 75°C); Thermotoga neapolitana [Park 2010]
- 0.1 µmol/min/mg (0.1% starch as substrate); Haliotis discus discus [Nikapitiya 2009]
- 0.3-1.6 µmol/min/mg (purified); Thermotoga maritima [Ballschmiter 2006]
- 0.54 µmol/min/mg (after 939fold purification, at 30°C in 10 mM MOPS buffer (pH 7.0) with 5 mM CaCl2, using 4-nitrophenyl maltoheptaoside as substrate); Anabaena sp. [Reyes-Sosa 2010]
- 0.94 µmol/min/mg (muscle alpha-amylase); Ascaris suum [Zoltowska 2001]
- 0.956 µmol/min/mg (crude extract, at 40°C); Citrus sinensis [Mohamed 2010]
- 1.2 µmol/min/mg (after 82fold purification, at 80°C); Geobacillus sp. [Dheeran 2010]
- 1.89 µmol/min/mg (crude extract); Carthamus tinctorius [Ben Elarbi 2009]
- 10.8 µmol/min/mg; Bacillus subtilis [Hayashida 1988]
- 10000 µmol/min/mg (purified enzyme, pH and temperature not specified in the publication); Anoxybacillus beppuensis [Homaei 2016]
- 1022.36 µmol/min/mg (purified native mutant enzyme, pH 5.0, 4°C); Microbacterium foliorum [Roohi 2018]
- 1026.7 µmol/min/mg (pH 6.5, 60°C, substrate gamma-cyclodextrin); Thermomyces dupontii [Wang 2019]
- 104.9 µmol/min/mg (glycosylated alpha-amylase); Mus musculus [Kato 2001]
- 1068 µmol/min/mg; Morimus funereus [Dojnov 2008]
- 1086 µmol/min/mg; Thermomonospora curvata [Glymph 1977]
- 11.2 µmol/min/mg (enzyme immobilized on polyacrylamide); Bacillus subtilis [Abdel-Naby 1998]
- 110.94 µmol/min/mg (commercial enzyme preparation, solution, pH 6.9, 37°C); Homo sapiens [Zhao 2018]
- 1145.4 µmol/min/mg (pH 6.5, 60°C, substrate amylopectin); Thermomyces dupontii [Wang 2019]
- 1190 µmol/min/mg (enzyme from cotyledons); Pisum sativum [Beers 1990]
- 1190 µmol/min/mg (enzyme from shoots); Pisum sativum [Beers 1990]
- 12 µmol/min/mg (crude extract, at 42°C); Bacillus sp. (in: Bacteria) [Asoodeh 2010]
- 120 µmol/min/mg (pullulan hydrolyzing activity); Thermoactinomyces vulgaris [Shimizu 1978]
- 121.3 µmol/min/mg (substrate: amylopectin, pH 7.0, 50°C); Corallococcus sp. EGB [Zhou 2018]
- 122 µmol/min/mg; Ruminobacter amylophilus [McWethy 1977]
- 122.04 µmol/min/mg (purified recombinant enzyme, pH 6.5, 40°C, substrate amylose); Paenibacillus sp. SSG-1 [Xu 2018]
- 1275 µmol/min/mg (purified native extracellular enzyme, substrate soluble starch, pH 8.0, 80°C); Tepidimonas fonticaldi [Allala 2019]
- 13.3 µmol/min/mg (purified recombinant His-tagged wild-type enzyme AmyP, pH 7.5, 40°C, substrate potato starch); uncultured bacterium [Peng 2018]
- 13.6 µmol/min/mg (after 13.6fold purification, at 65°C); Geobacillus sp. [Mollania 2010]
- 130 µmol/min/mg (alpha-amylase I); Halalkalibacterium halodurans [Murakami 2007]
- 1314.5 µmol/min/mg (pH 6.5, 60°C, substrate potato starch); Thermomyces dupontii [Wang 2019]
- 1343 µmol/min/mg (purified recombinant enzyme, pH 5.0, 60°C); Bacillus licheniformis [Rashid 2010]
- 135 µmol/min/mg (purified enzyme, pH and temperature not specified in the publication); Pseudomonas sp. K6-28-040 [Homaei 2016]
- 135.5 µmol/min/mg; Limosilactobacillus fermentum [Sen 1986]
- 14.6 µmol/min/mg (purified recombinant His-tagged chimeric mutant enzyme AmyP-Cr, pH 7.5, 40°C, substrate pea starch); uncultured bacterium [Peng 2018]
- 141.5 µmol/min/mg (purified enzyme with 5 mM Ca2+, pH 8.0, 20°C); Pseudoalteromonas sp. 2-3 [Sanchez 2019]
- 142.2 µmol/min/mg (purified recombinant mutant BACDELTANC/DELTARS/M231L/DELTAC31, pH 8.0, 60°C); Bacillus sp. (in: Bacteria) [Chi 2010]
- 1421 µmol/min/mg (purified enzyme, substrate soluble starch); Bacillus subtilis [Das 2004]
- 145.4 µmol/min/mg (purified recombinant mutant BACDELTANC/DELTARS/M231L, pH 8.0, 60°C); Bacillus sp. (in: Bacteria) [Chi 2010]
- 146 µmol/min/mg (purified enzyme, pH and temperature not specified in the publication); Wangia sp. C52 [Homaei 2016]
- 148.6 µmol/min/mg (purified recombinant His-tagged wild-type enzyme AmyP, pH 7.5, 40°C, substrate raw rice starch); uncultured bacterium [Peng 2018]
- 1500 µmol/min/mg; Eleusine coracana [Nirmala 2003]
- 158.9 µmol/min/mg (purified recombinant mutant BACDELTANC/DELTARS, pH 8.0, 60°C); Bacillus sp. (in: Bacteria) [Chi 2010]
- 16.4 µmol/min/mg (purified recombinant His-tagged enzyme, pH 6.0, 20°C, substrate soluble starch); Bacillus sp. dsh19-1 [Dou 2018]
- 16.9 µmol/min/mg; Alicyclobacillus acidocaldarius [Schwermann 1994]
- 1633 µmol/min/mg (purified enzyme, pH and temperature not specified in the publication); Zunongwangia profunda [Homaei 2016]
- 1641 µmol/min/mg (purified enzyme, pH and temperature not specified in the publication); Saccharopolyspora sp. A9 [Homaei 2016]
- 17.9 µmol/min/mg; Bacillus sp. (in: Bacteria) [Uchino 1982]
- 17.9 µmol/min/mg (purified recombinant His-tagged wild-type enzyme AmyP, pH 7.5, 40°C, substrate mung bean starch); uncultured bacterium [Peng 2018]
- 1701 µmol/min/mg; Sus scrofa [Furuichi 1989]
- 175.8 µmol/min/mg (purified recombinant His-tagged chimeric mutant enzyme AmyP-Cr, pH 7.5, 40°C, substrate maize starch); uncultured bacterium [Peng 2018]
- 1755 µmol/min/mg (purified enzyme, pH and temperature not specified in the publication); Streptomyces coelicolor A3, Nocardiopsis sp. B2 [Homaei 2016]
- 176.4 µmol/min/mg (purified recombinant enzyme, substrate beta-cyclodextrin); Pyrococcus furiosus [Yang 2004]
- 1773 µmol/min/mg; Eleusine coracana [Nirmala 2003]
- 179.6 µmol/min/mg (purified recombinant mutant BACDELTANC/M231L, pH 8.0, 60°C); Bacillus sp. (in: Bacteria) [Chi 2010]
- 18 µmol/min/mg (alpha-amylase II); Halalkalibacterium halodurans [Murakami 2007]
- 187 µmol/min/mg; Bacillus sp. (in: Bacteria) [Chang 2003]
- 1900 µmol/min/mg (recombinant Amy1, hydrolysis of soluble starch at 37°C and pH 6.0); Hordeum vulgare [Wong 2002]
- 193.3 µmol/min/mg (purified recombinant mutant BACDELTANC, pH 8.0, 60°C); Bacillus sp. (in: Bacteria) [Chi 2010]
- 2.2 µmol/min/mg (AmyD); Aspergillus niger [van der Kaaij 2007]
- 200.76 µmol/min/mg (purified native enzyme, pH 8.0, 55°C, substrate soluble starch); Streptomyces fragilis [Nithya 2017]
- 21 µmol/min/mg; Pseudomonas sp. [Kato 1975]
- 2162.42 µmol/min/mg (purified native enzyme, pH 7.0, 60°C); Bacillus amyloliquefaciens [Du 2018]
- 22.58 µmol/min/mg (soluble enzyme); Bacillus subtilis [Abdel-Naby 1998]
- 229 µmol/min/mg (non-glycosylated alpha-amylase); Mus musculus [Kato 2001]
- 2339 µmol/min/mg (pH 6.5, 60°C, substrate rice starch); Thermomyces dupontii [Wang 2019]
- 2416.6 µmol/min/mg (pH 6.5, 60°C, substrate wheat starch); Thermomyces dupontii [Wang 2019]
- 246.5 µmol/min/mg (after 131.52fold purification); Carthamus tinctorius [Ben Elarbi 2009]
- 25.6 µmol/min/mg (purified recombinant His-tagged chimeric mutant enzyme AmyP-Cr, pH 7.5, 40°C, substrate potato starch); uncultured bacterium [Peng 2018]

References:
[Beers 1990] Beers, E.P.; Duke, S.H. Characterization of alpha-amylase from shoots and cotyledons of pea (Pisum sativum L.) seedlings (1990), Plant Physiol., 92, 1154-1163.
[Furuichi 1989] Furuichi, Y.; Takahashi, T. Purification and characterization of porcine salivary amylase (1989), Agric. Biol. Chem., 53, 293-294.
[Hayashida 1988] Hayashida, S.; Teramoto, Y.; Inoue, T. Production and characterization of raw-potato-starch-digesting alpha-amylase from Bacillus subtilis 65 (1988), Appl. Environ. Microbiol., 54, 1516-1522.
[Sen 1986] Sen, S.; Chakrabarty, S.L. Amylase from Lactobacillus cellobiosus D-39 isolated from vegetable wastes: purification and characterization (1986), J. Appl. Bacteriol., 60, 419-423.
[Pierre 1984] Pierre, K.J.; Tung, K.K. alpha-Amylase. UV-method with maltotetraose (1984), Methods Enzym. Anal. , 3rd Ed. (Bergmeyer, H. U. , ed. ), 4, 146-151.
[Rauscher 1984a] Rauscher, E. alpha-Amylase. UV-method with maltoheptaose (1984), Methods Enzym. Anal. , 3rd Ed. (Bergmeyer, H. U. , ed. ), 4, 152-157.
[Rauscher 1984b] Rauscher, E. alpha-Amylase. Colorimetric method (1984), Methods Enzym. Anal. , 3rd Ed. (Bergmeyer, H. U. , ed. ), 4, 157-161.
[Wahlefeld 1984] Wahlefeld, A.W. alpha-Amylase. Determination with coloured insoluble substrates (1984), Methods Enzym. Anal. , 3rd Ed. (Bergmeyer, H. U. , ed. ), 4, 161-167.
[Foo 1984] Foo, Y.; Rosalki, S.B. Isoenzymes of alpha-amylase (1984), Methods Enzym. Anal. , 3rd Ed. (Bergmeyer, H. U. , ed. ), 4, 167-177.
[Shimizu 1978] Shimizu, M.; Kanno, M.; Tamura, M.; Suekane, M. Purification and some properties of a novel alpha-amylase produced by a strain of Thermoactinomyces vulgaris (1978), Agric. Biol. Chem., 42, 1681-1688.
[Uchino 1982] Uchino, F. A thermostable and unusually acidophilic amylase produced by a thermophilic acidophilic Bacillus sp. (1982), Agric. Biol. Chem., 46, 7-13.
[Glymph 1977] Glymph, J.L.; Stutzenberger, F.J. Production, purification, and characterization of alpha-amylase from Thermomonospora curvata (1977), Appl. Environ. Microbiol., 34, 391-397.
[McWethy 1977] McWethy, S.J.; Hartman, P.A. Purification and some properties of an extracellular alpha-amylase from Bacteroides amylophilus (1977), J. Bacteriol., 129, 1537-1544.
[Kato 1975] Kato, K.; Sugimoto, T.; Amemura, A.; Harada, T. A Pseudomonas intracellular amylase with high activity on maltodextrins and cyclodextrins (1975), Biochim. Biophys. Acta, 391, 96-108.
[Rick 1974] Rick, W.; Stegbauer, H.P. alpha-Amylase. Messung der reduzierenden Gruppen (1974), Methods Enzym. Anal. , 3rd Ed. (Bergmeyer, H. U. , ed. ), 1, 919-923.
[Schwermann 1994] Schwermann, B.; Pfau, K.; Liliensiek, B.; Schleyer, M.; Fischer, T.; Bakker, E.P. Purification, properties and structural aspects of a thermoacidophilic alpha-amylase from Alicyclobacillus acidocaldarius ATCC 27009. Insight into acidostability of proteins (1994), Eur. J. Biochem., 226, 981-991.
[Hobbs 1974] Hobbs, J.R.; Aw, S.E. Messung nach elektrophoretischer Trennung (1974), Methods Enzym. Anal. , 3rd Ed. (Bergmeyer, H. U. , ed. ), 1, 943-949.
[Abdel-Naby 1998] Abdel-Naby, M.A.; Hashem, A.M.; Esawy, M.A.; Abdel-Fattah, A.F. Immobilization of Bacillus subtilis alpha-amylase and characterization of its enzymatic properties (1998), Microbiol. Res., 153, 319-325.
[Rauscher 1974] Rauscher, E. Messung der Abbauprodukte Maltose und Glucose (1974), Methods Enzym. Anal. , 3rd Ed. (Bergmeyer, H. U. , ed. ), 1, 923-927.
[Wahlefeld 1974] Wahlefeld, A.W. Messung mit gefärbten unlösliche Substraten (1974), Methods Enzym. Anal. , 3rd Ed. (Bergmeyer, H. U. , ed. ), 1, 927-931.
[Street 1974] Street, H.V. Messung des Jod-Stärke-Komplexes (1974), Methods Enzym. Anal. , 3rd Ed. (Bergmeyer, H. U. , ed. ), 1, 931-936.
[Hillmann 1974] Hillmann, G. Messung durch Endpunktbestimmung auf Papier (1974), Methods Enzym. Anal. , 3rd Ed. (Bergmeyer, H. U. , ed. ), 1, 936-943.
[Zoltowska 2001] Zoltowska, K. Purification and characterization of alpha-amylases from the intestine and muscle of Ascaris suum (Nematoda) (2001), Acta Biochim. Pol., 48, 763-774.
[Ramasubbu 2004] Ramasubbu, N.; Sundar, K.; Ragunath, C.; Rafi, M.M. Structural studies of a Phe256Trp mutant of human salivary alpha-amylase: implications for the role of a conserved water molecule in enzyme activity (2004), Arch. Biochem. Biophys., 421, 115-124.
[Aguilar 2000] Aguilar, G.; Morlon-Guyot, J.; Trejo-Aguilar, B.; Guyot, J.P. Purification and characterization of an extracellular alpha-amylase produced by Lactobacillus manihotivorans LMG 18010, an amylolytic lactic acid bacterium (2000), Enzyme Microb. Technol., 27, 406-413.
[Chang 2003] Chang, C.T.; Lo, H.F.; Chi, M.C.; Yao, C.Y.; Hsu, W.H.; Lin, L.L. Identification of essential histidine residues in a recombinant alpha-amylase of thermophilic and alkalophilic Bacillus sp. strain TS-23 (2003), Extremophiles, 7, 505-509.
[Wanderley 2004] Wanderley, K.J.; Torres, F.A.; Moraes, L.M.; Ulhoa, C.J. Biochemical characterization of alpha-amylase from the yeast Cryptococcus flavus (2004), FEMS Microbiol. Lett., 231, 165-169.
[Wong 2002] Wong, D.W.S.; Batt, S.B.; Robertson, G.H. Characterization of active barley alpha-amylase 1 expressed and secreted by Saccharomyces cerevisiae (2002), J. Protein Chem., 20, 619-623.
[Nirmala 2003] Nirmala, M.; Muralikrishna, G. Three alpha-amylases from malted finger millet (Ragi, Eleusine coracana, Indaf-15) - purification and partial characterization (2003), Phytochemistry, 62, 21-30.
[Tull 2001] Tull, D.; Gottschalk, T.E.; Svendsen, I.; Kramhoft, B.; Phillipson, B.A.; Bisgard-Frantzen, H.; Olsen, O.; Svensson, B. Extensive N-glycosylation reduces the thermal stability of a recombinant alkalophilic Bacillus alpha-amylase produced in Pichia pastoris (2001), Protein Expr. Purif., 21, 13-23.
[Kato 2001] Kato, S.; Ishibashi, M.; Tatsuda, D.; Tokunaga, H.; Tokunaga, M. Efficient expression, purification and characterization of mouse salivary alpha-amylase secreted from methylotrophic yeast, Pichia pastoris (2001), Yeast, 18, 643-655.
[Yang 2004] Yang, S.J.; Lee, H.S.; Park, C.S.; Kim, Y.R.; Moon, T.W.; Park, K.H. Enzymatic analysis of an amylolytic enzyme from the hyperthermophilic archaeon Pyrococcus furiosus reveals its novel catalytic properties as both an alpha-amylase and a cyclodextrin-hydrolyzing enzyme (2004), Appl. Environ. Microbiol., 70, 5988-5995.
[Ballschmiter 2006] Ballschmiter, M.; Fuetterer, O.; Liebl, W. Identification and characterization of a novel intracellular alkaline alpha-amylase from the hyperthermophilic bacterium Thermotoga maritima MSB8 (2006), Appl. Environ. Microbiol., 72, 2206-2211.
[Juge 2006] Juge, N.; Nohr, J.; Le Gal-Coeffet, M.F.; Kramhoft, B.; Furniss, C.S.; Planchot, V.; Archer, D.B.; Williamson, G.; Svensson, B. The activity of barley alpha-amylase on starch granules is enhanced by fusion of a starch binding domain from Aspergillus niger glucoamylase (2006), Biochim. Biophys. Acta, 1764, 275-284.
[Das 2004] Das, K.; Doley, R.; Mukherjee, A.K. Purification and biochemical characterization of a thermostable, alkaliphilic, extracellular alpha-amylase from Bacillus subtilis DM-03, a strain isolated from the traditional fermented food of India (2004), Biotechnol. Appl. Biochem., 40, 291-298.
[Ramachandran 2004] Ramachandran, S.; Patel, A.K.; Nampoothiri, K.M.; Chandran, S.; Szakacs, G.; Soccol, C.R.; Pandey, A. Alpha amylase from a fungal culture grown on oil cakes and its properties (2004), Braz. Arch. Biol. Technol., 47, 309-317.
[Mitsuiki 2005] Mitsuiki, S.; Mukae, K.; Sakai, M.; Goto, M.; Hayashida, S.; Furukawa, K. Comparative characterization of raw starch hydrolyzing a-amylases from various Bacillus strains (2005), Enzyme Microb. Technol., 37, 410-416.
[Patel 2005] Patel, A.K.; Nampoothiri, K.M.; Ramachandran, S.; Szakacs, G.; Pandey, A. Partial purification and characterization of alpha-amylase produced by Aspergillus oryzae using spent-brewing grains (2005), Indian J. Biotechnol., 4, 336-341.
[Franco 2005] Franco, O.L.; Melo, F.R.; Mendes, P.A.; Paes, N.S.; Yokoyama, M.; Coutinho, M.V.; Bloch, C.; Grossi-de-Sa, M.F. Characterization of two Acanthoscelides obtectus alpha-amylases and their inactivation by wheat inhibitors (2005), J. Agric. Food Chem., 53, 1585-1590.
[Funke 2005] Funke, I.; Melzig, M.F. Effect of different phenolic compounds on alpha-amylase activity: screening by microplate-reader based kinetic assay (2005), Pharmazie, 60, 796-797.
[Demirkan 2005] Demirkan, E.S.; Mikami, B.; Adachi, M.; Higasa, T.; Utsumi, S. alpha-Amylase from B. amyloliquefaciens: purification, characterization, raw starch degradation and expression in E. coli (2005), Process Biochem., 40, 2629-2636.
[Uma Maheswar Rao 2007] Uma Maheswar Rao, J.L.; Satyanarayana, T. Purification and characterization of a hyperthermostable and high maltogenic alpha-amylase of an extreme thermophile Geobacillus thermoleovorans (2007), Appl. Biochem. Biotechnol., 142, 179-193.
[Liu 2007] Liu, X.D.; Xu, Y. A novel raw starch digesting alpha-amylase from a newly isolated Bacillus sp. YX-1: Purification and characterization (2007), Biores. Technol., 99, 4315-4320.
[Murakami 2007] Murakami, S.; Nishimoto, H.; Toyama, Y.; Shimamoto, E.; Takenaka, S.; Kaulpiboon, J.; Prousoontorn, M.; Limpaseni, T.; Pongsawasdi, P.; Aoki, K. Purification and characterization of two alkaline, thermotolerant alpha-amylases from Bacillus halodurans 38C-2-1 and expression of the cloned gene in Escherichia coli (2007), Biosci. Biotechnol. Biochem., 71, 2393-2401.
[Dojnov 2008] Dojnov, B.; Bozic, N.; Nenadovic, V.; Ivanovic, J.; Vujcic, Z. Purification and properties of midgut alpha-amylase isolated from Morimus funereus (Coleoptera: Cerambycidae) larvae (2008), Comp. Biochem. Physiol. B, 149, 153-160.
[Jacobson 2007] Jacobson, R.L.; Studentsky, L.; Schlein, Y. Glycolytic and chitinolytic activities of Phlebotomus papatasi (Diptera: Psychodidae) from diverse ecological habitats (2007), Folia Parasitol., 54, 301-309.
[Cho 2007] Cho, M.H.; Park, S.E.; Lee, M.H.; Ha, S.J.; Kim, H.Y.; Kim, M.J.; Lee, S.J.; Madsen, S.M.; Park, C.S. Extracellular secretion of a maltogenic amylase from Lactobacillus gasseri ATCC33323 in Lactococcus lactis MG1363 and its application on the production of branched maltooligosaccharides (2007), J. Microbiol. Biotechnol., 17, 1521-1526.
[van der Kaaij 2007] van der Kaaij, R.M.; Janecek, S.; van der Maarel, M.J.; Dijkhuizen, L. Phylogenetic and biochemical characterization of a novel cluster of intracellular fungal alpha-amylase enzymes (2007), Microbiology, 153, 4003-4015.
[Damian-Almazo 2008] Damian-Almazo, J.Y.; Moreno, A.; Lopez-Munguia, A.; Soberon, X.; Gonzalez-Munoz, F.; Saab-Rincon, G. Enhancement of the alcoholytic activity of alpha-amylase AmyA from Thermotoga maritima MSB8 (DSM 3109) by site-directed mutagenesis (2008), Appl. Environ. Microbiol., 74, 5168-5177.
[Wang 2008] Wang, S.; Lu, Z.; Lu, M.; Qin, S.; Liu, H.; Deng, X.; Lin, Q.; Chen, J. Identification of archaeon-producing hyperthermophilic alpha-amylase and characterization of the alpha-amylase (2008), Appl. Microbiol. Biotechnol., 80, 605-614.
[Sai Kumar 2009] Sai Kumar, R.S.; Singh, S.A.; Rao, A.G. Conformational stability of alpha-amylase from malted sorghum (Sorghum bicolor): reversible unfolding by denaturants (2009), Biochimie, 91, 548-557.
[Khemakhem 2009] Khemakhem, B.; Ali, M.B.; Aghajari, N.; Juy, M.; Haser, R.; Bejar, S. Engineering of the alpha-amylase from Geobacillus stearothermophilus US100 for detergent incorporation (2009), Biotechnol. Bioeng., 102, 380-389.
[Ueda 2008] Ueda, M.; Asano, T.; Nakazawa, M.; Miyatake, K.; Inouye, K. Purification and characterization of novel raw-starch-digesting and cold-adapted alpha-amylases from Eisenia foetida (2008), Comp. Biochem. Physiol. B, 150, 125-130.
[Nikapitiya 2009] Nikapitiya, C.; Oh, C.; Whang, I.; Kim, C.G.; Lee, Y.H.; Kim, S.J.; Lee, J. Molecular characterization, gene expression analysis and biochemical properties of alpha-amylase from the disk abalone, Haliotis discus discus (2009), Comp. Biochem. Physiol. B, 152, 271-281.
[Nielsen 2008] Nielsen, M.M.; Seo, E.S.; Bozonnet, S.; Aghajari, N.; Robert, X.; Haser, R.; Svensson, B. Multi-site substrate binding and interplay in barley alpha-amylase 1 (2008), FEBS Lett., 582, 2567-2571.
[Yuk 2008] Yuk, J.B.; Choi, S.H.; Lee, T.H.; Jang, M.U.; Park, J.M.; Yi, A.R.; Svensson, B.; Kim, T.J. Effects of calcium ion concentration on starch hydrolysis of barley alpha-amylase isozymes (2008), J. Microbiol. Biotechnol., 18, 730-734.
[Ragunath 2008] Ragunath, C.; Manuel, S.G.; Venkataraman, V.; Sait, H.B.; Kasinathan, C.; Ramasubbu, N. Probing the role of aromatic residues at the secondary saccharide-binding sites of human salivary alpha-amylase in substrate hydrolysis and bacterial binding (2008), J. Mol. Biol., 384, 1232-1248.
[Rao 2009] Rao, J.L.; Satyanarayana, T. Hyperthermostable, Ca(2+)-independent, and high maltose-forming alpha-amylase production by an extreme thermophile Geobacillus thermoleovorans: Whole cell immobilization (2009), Appl. Biochem. Biotechnol., 159, 464-477.
[Mohamed 2010] Mohamed, S.A.; Drees, E.A.; El-Badry, M.O.; Fahmy, A.S. Biochemical properties of alpha-amylase from peel of Citrus sinensis cv. Abosora (2010), Appl. Biochem. Biotechnol., 160, 2054-2065.
[Reyes-Sosa 2010] Reyes-Sosa, F.M.; Molina-Heredia, F.P.; De la Rosa, M.A. A novel alpha-amylase from the cyanobacterium Nostoc sp. PCC 7119 (2010), Appl. Microbiol. Biotechnol., 86, 131-141.
[Dheeran 2010] Dheeran, P.; Kumar, S.; Jaiswal, Y.K.; Adhikari, D.K. Characterization of hyperthermostable alpha-amylase from Geobacillus sp. IIPTN (2010), Appl. Microbiol. Biotechnol., 86, 1857-1866.
[Park 2010] Park, K.M.; Jun, S.Y.; Choi, K.H.; Park, K.H.; Park, C.S.; Cha, J. Characterization of an exo-acting intracellular alpha-amylase from the hyperthermophilic bacterium Thermotoga neapolitana (2010), Appl. Microbiol. Biotechnol., 86, 555-566.
[Liu 2010a] Liu, Y.; Lu, F.; Chen, G.; Snyder, C.L.; Sun, J.; Li, Y.; Wang, J.; Xiao, J. High-level expression, purification and characterization of a recombinant medium-temperature alpha-amylase from Bacillus subtilis (2010), Biotechnol. Lett., 32, 119-124.
[Ben Elarbi 2009] Ben Elarbi, M.; Khemiri, H.; Jridi, T.; Ben Hamida, J. Purification and characterization of alpha-amylase from safflower (Carthamus tinctorius L.) germinating seeds (2009), C. R. Biol., 332, 426-432.
[Mollania 2010] Mollania, N.; Khajeh, K.; Hosseinkhani, S.; Dabirmanesh, B. Purification and characterization of a thermostable phytate resistant alpha-amylase from Geobacillus sp. LH8 (2010), Int. J. Biol. Macromol., 46, 27-36.
[Asoodeh 2010] Asoodeh, A.; Chamani, J.; Lagzian, M. A novel thermostable, acidophilic alpha-amylase from a new thermophilic Bacillus sp. Ferdowsicous isolated from Ferdows hot mineral spring in Iran: Purification and biochemical characterization (2010), Int. J. Biol. Macromol., 46, 289-297.
[Kim 2010] Kim, J.H.; Kim, H.R.; Lim, M.H.; Ko, H.M.; Chin, J.E.; Lee, H.B.; Kim, I.C.; Bai, S. Construction of a direct starch-fermenting industrial strain of Saccharomyces cerevisiae producing glucoamylase, alpha-amylase and debranching enzyme (2010), Biotechnol. Lett., 32, 713-719.
[Yamada 2009] Yamada, R.; Bito, Y.; Adachi, T.; Tanaka, T.; Ogino, C.; Fukuda, H.; Kondo, A. Efficient production of ethanol from raw starch by a mated diploid Saccharomyces cerevisiae with integrated alpha-amylase and glucoamylase genes (2009), Enzyme Microb. Technol., 44, 344-349.
[Rashid 2010] Rashid, N.; Ahmed, N.; Saleem Haider, M.; Haque, I. Effective solubilization and single-step purification of Bacillus licheniformis alpha-amylase from insoluble aggregates (2010), Folia Microbiol. (Praha), 55, 133-136.
[Chi 2010] Chi, M.C.; Chen, Y.H.; Wu, T.J.; Lo, H.F.; Lin, L.L. Engineering of a truncated alpha-amylase of Bacillus sp. strain TS-23 for the simultaneous improvement of thermal and oxidative stabilities (2010), J. Biosci. Bioeng., 109, 531-538.
[Fukushima 2005] Fukushima, T.; Mizuki, T.; Echigo, A.; Inoue, A.; Usami, R. Organic solvent tolerance of halophilic alpha-amylase from a Haloarchaeon, Haloarcula sp. strain S-1 (2005), Extremophiles, 9, 85-89.
[Cipolla 2012] Cipolla, A.; Delbrassine, F.; Da Lage, J.L.; Feller, G. Temperature adaptations in psychrophilic, mesophilic and thermophilic chloride-dependent alpha-amylases (2012), Biochimie, 94, 1943-1950.
[Nithya 2017] Nithya, K.; Muthukumar, C.; Kadaikunnan, S.; Alharbi, N.S.; Khaled, J.M.; Dhanasekaran, D. Purification, characterization, and statistical optimization of a thermostable alpha-amylase from desert actinobacterium Streptomyces fragilis DA7-7 (2017), 3 Biotech, 7, 350 .
[Karim 2018] Karim, K.M.R.; Husaini, A.; Sing, N.N.; Sinang, F.M.; Roslan, H.A.; Hussain, H. Purification of an alpha amylase from Aspergillus flavus NSH9 and molecular characterization of its nucleotide gene sequence (2018), 3 Biotech, 8, 204 .
[Zhou 2018] Zhou, J.; Li, Z.; Zhang, H.; Wu, J.; Ye, X.; Dong, W.; Jiang, M.; Huang, Y.; Cui, Z. Novel maltogenic amylase CoMA from Corallococcus sp. strain EGB catalyzes the conversion of maltooligosaccharides and soluble starch to maltose (2018), Appl. Environ. Microbiol., 84, e00152-18 .
[Peng 2018] Peng, H.; Li, R.; Li, F.; Zhai, L.; Zhang, X.; Xiao, Y.; Gao, Y. Extensive hydrolysis of raw rice starch by a chimeric alpha-amylase engineered with alpha-amylase (AmyP) and a starch-binding domain from Cryptococcus sp. S-2 (2018), Appl. Microbiol. Biotechnol., 102, 743-750 .
[Dou 2018] Dou, S.; Chi, N.; Zhou, X.; Zhang, Q.; Pang, F.; Xiu, Z. Molecular cloning, expression, and biochemical characterization of a novel cold-active alpha-amylase from Bacillus sp. dsh19-1 (2018), Extremophiles, 22, 739-749 .
[Acer 2016] Acer, O.e.; Bekler, F.M.; Pirinccioglu, H.; Gueven, R.G.; Gueven, K. Purification and characterization of thermostable and detergent-stable alpha-amylase from Anoxybacillus sp. AH1 (2016), Food Technol. Biotechnol., 54, 70-77 .
[Du 2018] Du, R.; Song, Q.; Zhang, Q.; Zhao, F.; Kim, R.C.; Zhou, Z.; Han, Y. Purification and characterization of novel thermostable and Ca-independent alpha-amylase produced by Bacillus amyloliquefaciens BH072 (2018), Int. J. Biol. Macromol., 115, 1151-1156 .
[Zhao 2018] Zhao, L.; Wang, F.; Lu, Q.; Liu, R.; Tian, J.; Huang, Y. Study on interaction between human salivary alpha-amylase and Sorghum procyanidin tetramer binding characteristics and structural analysis (2018), Int. J. Biol. Macromol., 118, 1136-1141 .
[Wang 2019] Wang, Y.C.; Zhao, N.; Ma, J.W.; Liu, J.; Yan, Q.J.; Jiang, Z.Q. High-level expression of a novel alpha-amylase from Thermomyces dupontii in Pichia pastoris and its application in maltose syrup production (2019), Int. J. Biol. Macromol., 127, 683-692 .
[Jung 2019] Jung, J.H.; An, Y.K.; Son, S.Y.; Jeong, S.Y.; Seo, D.H.; Kim, M.K.; Park, C.S. Characterization of a novel extracellular alpha-amylase from Ruminococcus bromii ATCC 27255 with neopullulanase-like activity (2019), Int. J. Biol. Macromol., 130, 605-614 .
[Allala 2019] Allala, F.; Bouacem, K.; Boucherba, N.; Azzouz, Z.; Mechri, S.; Sahnoun, M.; Benallaoua, S.; Hacene, H.; Jaouadi, B.; Bouanane-Darenfed, A. Purification, biochemical, and molecular characterization of a novel extracellular thermostable and alkaline alpha-amylase from Tepidimonas fonticaldi strain HB23 (2019), Int. J. Biol. Macromol., 132, 558-574 .
[Homaei 2016] Homaei, A.; Ghanbarzadeh, M.; Monsef, F. Biochemical features and kinetic properties of alpha-amylases from marine organisms (2016), Int. J. Biol. Macromol., 83, 306-314 .
[Santorelli 2016] Santorelli, M.; Maurelli, L.; Pocsfalvi, G.; Fiume, I.; Squillaci, G.; La Cara, F.; Del Monaco, G.; Morana, A. Isolation and characterisation of a novel alpha-amylase from the extreme haloarchaeon Haloterrigena turkmenica (2016), Int. J. Biol. Macromol., 92, 174-184 .
[Roy 2015] Roy, J.K.; Manhar, A.K.; Nath, D.; Mandal, M.; Mukherjee, A.K. Cloning and extracellular expression of a raw starch digesting alpha-amylase (Blamy-I) and its application in bioethanol production from a non-conventional source of starch (2015), J. Basic Microbiol., 55, 1287-1298 .
[Roohi 2018] Roohi, A.; Kuddus, M. Strain improvement studies on Microbacterium foliorum GA2 for production of alpha-amylase in solid state fermentation Biochemical characteristics and wash performance analysis at low temperatures (2018), J. Gen. Appl. Microbiol., 63, 347-354 .
[Xu 2018] Xu, Q.; Cao, Y.; Li, X.; Liu, L.; Qin, S.; Wang, Y.; Cao, Y.; Xu, H.; Qiao, D. Purification and characterization of a novel intracellular alpha-amylase with a wide variety of substrates hydrolysis and transglycosylation activity from Paenibacillus sp. SSG-1 (2018), Protein Expr. Purif., 144, 62-70 .
[Sanchez 2019] Sanchez, A.C.; Ravanal, M.C.; Andrews, B.A.; Asenjo, J.A. Heterologous expression and biochemical characterization of a novel cold-active alpha-amylase from the Antarctic bacteria Pseudoalteromonas sp. 2-3 (2019), Protein Expr. Purif., 155, 78-85 .